Integration host factor subunit alpha (ihfA, b1712, UniProt P0A6X7)

Organism: Escherichia coli K-12 MG1655
General function: transcription, DNA-templated
Specific function: One of the 2 subunits of integration host factor (IHF), a specific DNA-binding protein that functions in genetic recombination as well as in transcriptional and translational control.Plays a crucial role in the lysogenic life cycle of bacteriophage lambda, as it is required not only in the recombination reaction, which inserts lambda DNA into the E.coli chromosome, but also for the synthesis of int and cI repressor, two phage proteins necessary for DNA insertion and repression, respectively. The synthesis of int and cI proteins is regulated indirectly by IHF via translational control of the lambda cII protein.Has an essential role in conjugative DNA transfer (CDT), the unidirectional transfer of ssDNA plasmid from a donor to a recipient cell. It is the central mechanism by which antibiotic resistance and virulence factors are propagated in bacterial populations. Part of the relaxosome, which facilitates a site- and strand-specific cut in the origin of transfer by TraI, at the nic site. Relaxosome formation requires binding of IHF and TraY to the oriT region, which then faciliates binding of TraI.

Gene Ontology
Function: conjugation; cytoplasm; DNA binding; DNA recombination; regulation of transcription, DNA-templated; regulation of translation; transcription, DNA-templated